Methionine (part 1 of 2)
Rattus norvegicus, Comparative Toxicogenomics Database, MeSH D008715

Methionine results in decreased expression of protein:
- Acta2, Pdgfrb, Tgfbr2 (PMID 15158331)
- Bcl2 (PMID 16213988)
- Lhb (PMID 27900820)
- Shank3 (PMID 17419801)

Methionine affects the expression of mRNA:
- Gsta2, Gsta3, Gstm1, Gsta5 (PMID 11040448)

Methionine deficiency results in decreased expression of protein:
- Ndufa9, Ndufs3, Uqcrc2, Uqcrfs1 (PMID 17716000)

Methionine results in increased expression of protein:
- Bax (PMID 16213988)
- Bcl2 (PMID 22611939)
- Ccl2 (PMID 17868882)

Methionine results in increased expression of mRNA:
- Bcl2 (PMID 22611939)
- Ccl2 (PMID 17868882)

Methionine deficiency results in increased expression of protein:
- Ppargc1a, Slc25a27 (PMID 17716000)

Methionine results in decreased expression of mRNA:
- Shank3 (PMID 17419801)
- Sod1 (PMID 27900820)

Methionine results in decreased methylation of gene:
- Bcl2 (PMID 22611939)

Interactions in context:
- [Methionine deficiency co-treated with Choline deficiency] results in increased expression of ABCB1 mRNA (PMID 24384915)
- [Methionine deficiency co-treated with Choline deficiency] results in increased expression of ABCB1 protein (PMID 24384915)
- [Methionine deficiency co-treated with Choline deficiency] results in increased expression of ABCB1B mRNA (PMID 24384915)
- [Methionine deficiency co-treated with Choline deficiency] results in increased expression of ABCC1 mRNA (PMID 24384915)
- [Choline deficiency co-treated with Methionine deficiency] results in decreased expression of ABCC11 mRNA (PMID 38663832)
- [Choline deficiency co-treated with Methionine deficiency] results in decreased expression of ABCC2 mRNA (PMID 38663832)
- [Methionine deficiency co-treated with Choline deficiency] results in increased expression of ABCC2 mRNA (PMID 24384915)
- [Methionine deficiency co-treated with Choline deficiency] results in increased expression of ABCC2 protein (PMID 17640958, 24384915)
- [Choline deficiency co-treated with Methionine deficiency] results in decreased expression of ABCC3 mRNA (PMID 38663832)
- [Methionine deficiency co-treated with Choline deficiency] results in increased expression of ABCC3 mRNA (PMID 17640958, 24384915)
- [Methionine deficiency co-treated with Choline deficiency] results in increased expression of ABCC3 protein (PMID 17640958, 24384915)
- [[Methionine deficiency co-treated with Choline deficiency] results in increased expression of ABCC3 protein] which results in increased export of Acetaminophen metabolite (PMID 17640958)
- [Methionine deficiency co-treated with Choline deficiency] results in increased expression of ABCC4 mRNA (PMID 17640958, 24384915)
- [Methionine deficiency co-treated with Choline deficiency] results in increased expression of ABCC4 protein (PMID 17640958, 24384915)
- [Methionine deficiency co-treated with Choline deficiency] results in increased expression of ABCG2 mRNA (PMID 17640958, 24384915)
- [Methionine deficiency co-treated with Choline deficiency] results in increased expression of ABCG2 protein (PMID 17640958)
- [Folic Acid deficiency co-treated with Methionine deficiency co-treated with Choline deficiency] results in decreased expression of ACACA mRNA (PMID 19566968)
- geraniol inhibits the reaction [[Methionine deficiency co-treated with Choline deficiency] results in increased expression of ACTA2 mRNA] (PMID 26695085)
- [Methionine co-treated with Betaine co-treated with Choline co-treated with Folic Acid] inhibits the reaction [Carbon Tetrachloride results in increased expression of ACTA2 mRNA] (PMID 39736447)
- [Methionine deficiency co-treated with Choline deficiency] results in increased expression of ACTA2 protein (PMID 26695085)
- Methionine inhibits the reaction [Thioacetamide results in increased expression of ACTA2 protein] (PMID 15158331)
- [Folic Acid deficiency co-treated with Methionine deficiency co-treated with Choline deficiency] results in increased expression of AFP protein (PMID 19566968)
- [Folic Acid deficiency co-treated with Methionine deficiency co-treated with Choline deficiency] results in increased expression of AHCY protein (PMID 19566968)
- Methionine inhibits the reaction [PDGFB protein results in increased phosphorylation of AKT1 protein] (PMID 15158331)
- [Sorafenib co-treated with Methionine] inhibits the reaction [Diethylnitrosamine results in increased phosphorylation of AKT1 protein] (PMID 38367245)
- [Folic Acid deficiency co-treated with Methionine deficiency co-treated with Choline deficiency] results in increased expression of ALDH1B1 protein (PMID 19566968)
- [Methionine deficiency co-treated with Choline deficiency] inhibits the reaction [Folic Acid deficiency results in increased expression of ALDH1B1 protein] (PMID 19566968)
- [Folic Acid deficiency co-treated with Methionine deficiency co-treated with Choline deficiency] results in increased expression of ALDH2 protein (PMID 19566968)
- [Methionine deficiency co-treated with Choline deficiency] inhibits the reaction [Folic Acid deficiency results in increased expression of ALDH9A1 protein] (PMID 19566968)
- [Folic Acid deficiency co-treated with Methionine deficiency co-treated with Choline deficiency] results in increased expression of ANXA4 protein (PMID 19566968)
- [Folic Acid deficiency co-treated with Methionine deficiency co-treated with Choline deficiency] results in increased expression of APOA1 protein (PMID 19566968)
- [Folic Acid deficiency co-treated with Methionine deficiency co-treated with Choline deficiency] results in increased expression of ARHGDIA protein (PMID 19566968)
- Melatonin inhibits the reaction [Methionine results in increased expression of BAX protein] (PMID 16213988)
- [Methionine co-treated with Betaine co-treated with Choline co-treated with Folic Acid] inhibits the reaction [Carbon Tetrachloride results in increased expression of BAX mRNA] (PMID 39736447)
- Folic Acid inhibits the reaction [Methionine results in decreased methylation of BCL2 gene] (PMID 22611939)
- Folic Acid inhibits the reaction [Methionine results in increased expression of BCL2 mRNA] (PMID 22611939)
- Folic Acid inhibits the reaction [Methionine results in increased expression of BCL2 protein] (PMID 22611939)
- Melatonin inhibits the reaction [Methionine results in decreased expression of BCL2 protein] (PMID 16213988)
- [Methionine co-treated with Betaine co-treated with Choline co-treated with Folic Acid] inhibits the reaction [Carbon Tetrachloride results in decreased expression of BCL2 protein] (PMID 39736447)
- geraniol inhibits the reaction [[Methionine deficiency co-treated with Choline deficiency] results in decreased expression of BCL2L1 protein] (PMID 26695085)
- [Methionine deficiency co-treated with Choline deficiency] results in decreased expression of BCL2L1 protein (PMID 26695085)
- geraniol inhibits the reaction [[Methionine deficiency co-treated with Choline deficiency] results in increased activity of CASP3 protein] (PMID 26695085)
- [Methionine co-treated with Betaine co-treated with Choline co-treated with Folic Acid] inhibits the reaction [Carbon Tetrachloride results in increased expression of CASP3 mRNA] (PMID 39736447)
- [Methionine deficiency co-treated with Choline deficiency] results in increased activity of CASP3 protein (PMID 26695085)
- geraniol inhibits the reaction [[Methionine deficiency co-treated with Choline deficiency] results in increased activity of CASP9 protein] (PMID 26695085)
- [Methionine deficiency co-treated with Choline deficiency] results in increased activity of CASP9 protein (PMID 26695085)
- [Methionine co-treated with Betaine co-treated with Choline co-treated with Folic Acid] inhibits the reaction [Carbon Tetrachloride results in decreased activity of CAT protein] (PMID 39736447)
- Folic Acid inhibits the reaction [Methionine results in increased expression of CCL2 mRNA] (PMID 17868882)
- Folic Acid inhibits the reaction [Methionine results in increased expression of CCL2 protein] (PMID 17868882)
- geraniol inhibits the reaction [[Methionine deficiency co-treated with Choline deficiency] results in increased expression of COL1A1 mRNA] (PMID 26695085)
- [Methionine co-treated with Betaine co-treated with Choline co-treated with Folic Acid] inhibits the reaction [Carbon Tetrachloride results in increased expression of COL1A1 mRNA] (PMID 39736447)
- [Methionine co-treated with Betaine co-treated with Choline co-treated with Folic Acid] inhibits the reaction [Carbon Tetrachloride results in increased expression of COL1A1 protein] (PMID 39736447)
- [Methionine deficiency co-treated with Choline deficiency] results in increased expression of COL1A1 protein (PMID 26695085)
- Methionine inhibits the reaction [Thioacetamide results in increased expression of COL1A1 mRNA] (PMID 15158331)
- Methionine inhibits the reaction [Thioacetamide results in increased expression of COL2A1 mRNA] (PMID 15158331)
- [Folic Acid deficiency co-treated with Methionine deficiency co-treated with Choline deficiency] results in increased expression of CTSB protein (PMID 19566968)
- Methionine inhibits the reaction [Thioacetamide results in increased expression of CYGB protein] (PMID 15158331)
- [Choline deficiency co-treated with Methionine deficiency] results in decreased expression of CYP1A1 mRNA (PMID 38663832)
- [Choline deficiency co-treated with Methionine deficiency] results in decreased expression of CYP1A1 protein (PMID 38663832)
- [Choline deficiency co-treated with Methionine deficiency] results in decreased activity of CYP1A2 protein (PMID 38663832)
- [Choline deficiency co-treated with Methionine deficiency] results in decreased expression of CYP1A2 mRNA (PMID 38663832)
- [Choline deficiency co-treated with Methionine deficiency] results in decreased expression of and results in decreased activity of CYP2B1 protein (PMID 38663832)
- [Choline deficiency co-treated with Methionine deficiency] results in decreased expression of CYP2B1 mRNA (PMID 38663832)
- [Choline deficiency co-treated with Methionine deficiency] results in decreased expression of and results in decreased activity of CYP2C11 protein (PMID 38663832)
- [Choline deficiency co-treated with Methionine deficiency] results in decreased expression of CYP2C11 mRNA (PMID 38663832)
- [Methionine deficiency co-treated with Choline deficiency] results in decreased expression of CYP2C11 mRNA (PMID 24403518)
- [Methionine deficiency co-treated with Choline deficiency] results in decreased expression of CYP2C11 protein (PMID 24403518)
- [Methionine co-treated with Thiamine co-treated with Niacinamide co-treated with alpha-Tocopherol co-treated with Zinc] inhibits the reaction [[Isoniazid co-treated with Rifampin co-treated with Ethambutol co-treated with Pyrazinamide] results in increased expression of CYP2C23 mRNA] (PMID 27919644)
- [Choline deficiency co-treated with Methionine deficiency] results in decreased activity of CYP2D1 protein (PMID 38663832)
- [Choline deficiency co-treated with Methionine deficiency] results in decreased expression of CYP2D1 mRNA (PMID 38663832)
- [Choline deficiency co-treated with Methionine deficiency] results in decreased expression of CYP2E1 mRNA (PMID 38663832)
- geraniol inhibits the reaction [[Methionine deficiency co-treated with Choline deficiency] results in increased expression of CYP2E1 protein] (PMID 26695085)
- [Methionine co-treated with Thiamine co-treated with Niacinamide co-treated with alpha-Tocopherol co-treated with Zinc] inhibits the reaction [[Isoniazid co-treated with Rifampin co-treated with Ethambutol co-treated with Pyrazinamide] results in increased activity of CYP2E1 protein] (PMID 27919644)
- [Methionine co-treated with Thiamine co-treated with Niacinamide co-treated with alpha-Tocopherol co-treated with Zinc] inhibits the reaction [[Isoniazid co-treated with Rifampin co-treated with Ethambutol co-treated with Pyrazinamide] results in increased expression of CYP2E1 mRNA] (PMID 27919644)
- [Methionine deficiency co-treated with Choline deficiency] results in increased expression of CYP2E1 protein (PMID 26695085)
- Methionine inhibits the reaction [[Isoniazid co-treated with Rifampin co-treated with Ethambutol co-treated with Pyrazinamide] results in increased activity of CYP2E1 protein] (PMID 27919644)
- Methionine inhibits the reaction [[Isoniazid co-treated with Rifampin co-treated with Ethambutol co-treated with Pyrazinamide] results in increased expression of CYP2E1 mRNA] (PMID 27919644)
- [Choline deficiency co-treated with Methionine deficiency] results in decreased expression of CYP2J3 mRNA (PMID 38663832)
- [Choline deficiency co-treated with Methionine deficiency] results in decreased expression of CYP2J3 protein (PMID 38663832)
- [Choline deficiency co-treated with Methionine deficiency] results in decreased activity of CYP3A2 protein (PMID 38663832)
- [Choline deficiency co-treated with Methionine deficiency] results in decreased expression of CYP3A2 mRNA (PMID 38663832)
- [Methionine co-treated with Thiamine co-treated with Niacinamide co-treated with alpha-Tocopherol co-treated with Zinc] inhibits the reaction [[Isoniazid co-treated with Rifampin co-treated with Ethambutol co-treated with Pyrazinamide] results in increased expression of CYP3A2 mRNA] (PMID 27919644)
- Methionine inhibits the reaction [[Isoniazid co-treated with Rifampin co-treated with Ethambutol co-treated with Pyrazinamide] results in increased expression of CYP3A2 mRNA] (PMID 27919644)
- [Choline deficiency co-treated with Methionine deficiency] results in decreased expression of CYP3A23-3A1 mRNA (PMID 38663832)
- [Methionine deficiency co-treated with Choline deficiency] results in decreased expression of CYP3A23-3A1 protein (PMID 24403518)
- [Folic Acid deficiency co-treated with Methionine deficiency co-treated with Choline deficiency] results in increased expression of DDIT3 mRNA (PMID 19566968)
- [Folic Acid deficiency co-treated with Methionine deficiency co-treated with Choline deficiency] results in increased expression of DNAJB11 protein (PMID 19566968)
- [Methionine deficiency co-treated with Choline deficiency] inhibits the reaction [Folic Acid deficiency results in increased expression of DNAJB11 protein] (PMID 19566968)
- [Methionine co-treated with Betaine co-treated with Choline co-treated with Folic Acid] inhibits the reaction [Carbon Tetrachloride results in increased expression of DNMT1 protein] (PMID 39736447)
- [Sorafenib co-treated with Methionine] inhibits the reaction [Diethylnitrosamine results in decreased expression of DUSP3 mRNA] (PMID 38367245)
- [bafilomycin A1 co-treated with EGF protein] results in decreased abundance of Methionine (PMID 22689575)
- Cycloheximide inhibits the reaction [[bafilomycin A1 co-treated with EGF protein] results in decreased abundance of Methionine] (PMID 22689575)
- [Methionine co-treated with Betaine co-treated with Choline co-treated with Folic Acid] inhibits the reaction [Carbon Tetrachloride results in increased expression of EGFR mRNA] (PMID 39736447)
- [Folic Acid deficiency co-treated with Methionine deficiency co-treated with Choline deficiency] results in increased expression of EIF4A1 protein (PMID 19566968)
- [Methionine deficiency co-treated with Cysteine deficiency] results in increased phosphorylation of EIF4EBP1 protein (PMID 11709198)
- [Folic Acid deficiency co-treated with Methionine deficiency co-treated with Choline deficiency] results in increased expression of ENO1 protein (PMID 19566968)
- [Folic Acid deficiency co-treated with Methionine deficiency co-treated with Choline deficiency] results in increased expression of FABP5 protein (PMID 19566968)
- geraniol promotes the reaction [[Methionine deficiency co-treated with Choline deficiency] results in decreased expression of FASN mRNA] (PMID 26695085)
- [Methionine deficiency co-treated with Choline deficiency] results in decreased expression of FASN mRNA (PMID 26695085)
- [Methionine co-treated with Betaine co-treated with Choline co-treated with Folic Acid] inhibits the reaction [Carbon Tetrachloride results in increased expression of FN1 mRNA] (PMID 39736447)
- [Methionine deficiency co-treated with Choline deficiency] results in increased expression of FOLR2 protein (PMID 30794826)
- [Folic Acid deficiency co-treated with Methionine deficiency co-treated with Choline deficiency] results in increased expression of FTL1 protein (PMID 19566968)
- [Methionine deficiency co-treated with Choline deficiency] inhibits the reaction [Folic Acid deficiency results in increased expression of GDI2 protein] (PMID 19566968)
- [Choline deficiency co-treated with Methionine deficiency] results in increased secretion of GOT1 protein (PMID 38663832)
- [Choline deficiency co-treated with Methionine deficiency] results in increased secretion of GPT protein (PMID 38663832)
- [Methionine co-treated with Betaine co-treated with Choline co-treated with Folic Acid] inhibits the reaction [Carbon Tetrachloride results in increased expression of GPT protein] (PMID 39736447)
- [Methionine deficiency co-treated with Choline deficiency] results in increased activity of GPT protein (PMID 24384915)
- [Sorafenib co-treated with Methionine] inhibits the reaction [Diethylnitrosamine results in increased activity of GPT protein] (PMID 38367245)
- [Folic Acid deficiency co-treated with Methionine deficiency co-treated with Choline deficiency] results in increased expression of GRB2 protein (PMID 19566968)
- [Choline deficiency co-treated with Methionine deficiency] results in decreased expression of HNF4A mRNA (PMID 38663832)
- [Folic Acid deficiency co-treated with Methionine deficiency co-treated with Choline deficiency] results in increased expression of HPD protein (PMID 19566968)
- [Folic Acid deficiency co-treated with Methionine deficiency co-treated with Choline deficiency] results in increased expression of HSPA1L protein (PMID 19566968)
- geraniol inhibits the reaction [[Methionine deficiency co-treated with Choline deficiency] results in increased expression of IL6 protein] (PMID 26695085)
- [Methionine co-treated with Betaine co-treated with Choline co-treated with Folic Acid] inhibits the reaction [Carbon Tetrachloride results in increased expression of IL6 mRNA] (PMID 39736447)
- [Methionine deficiency co-treated with Choline deficiency] results in increased expression of IL6 protein (PMID 26695085)
- 2-(2-amino-3-methoxyphenyl)-4H-1-benzopyran-4-one inhibits the reaction [[Methionine deficiency co-treated with Cysteine deficiency] results in increased phosphorylation of and results in increased activity of MAPK1 protein] (PMID 11709198)
- [Methionine deficiency co-treated with Cysteine deficiency] results in increased phosphorylation of and results in increased activity of MAPK1 protein (PMID 11709198)
- Methionine inhibits the reaction [Diethylnitrosamine results in increased phosphorylation of MAPK1 protein] (PMID 38367245)
- [Sorafenib co-treated with Methionine] inhibits the reaction [Diethylnitrosamine results in increased phosphorylation of MAPK1 protein] (PMID 38367245)
- U 0126 inhibits the reaction [[Methionine deficiency co-treated with Cysteine deficiency] results in increased phosphorylation of and results in increased activity of MAPK1 protein] (PMID 11709198)
- [Methionine deficiency co-treated with Cysteine deficiency] results in increased activity of MAPK14 protein (PMID 11709198)
- SB 203580 inhibits the reaction [[Methionine deficiency co-treated with Cysteine deficiency] results in increased activity of MAPK14 protein] (PMID 11709198)
- U 0126 inhibits the reaction [[Methionine deficiency co-treated with Cysteine deficiency] results in increased activity of MAPK14 protein] (PMID 11709198)
- 2-(2-amino-3-methoxyphenyl)-4H-1-benzopyran-4-one inhibits the reaction [[Methionine deficiency co-treated with Cysteine deficiency] results in increased phosphorylation of and results in increased activity of MAPK3 protein] (PMID 11709198)
- [Methionine deficiency co-treated with Cysteine deficiency] results in increased phosphorylation of and results in increased activity of MAPK3 protein (PMID 11709198)
- Methionine inhibits the reaction [Diethylnitrosamine results in increased phosphorylation of MAPK3 protein] (PMID 38367245)
- [Sorafenib co-treated with Methionine] inhibits the reaction [Diethylnitrosamine results in increased phosphorylation of MAPK3 protein] (PMID 38367245)
- U 0126 inhibits the reaction [[Methionine deficiency co-treated with Cysteine deficiency] results in increased phosphorylation of and results in increased activity of MAPK3 protein] (PMID 11709198)
- MAPK8 mutant form results in decreased susceptibility to [sodium arsenite co-treated with Cysteine deficiency co-treated with Methionine deficiency] (PMID 11312036)
- [Methionine deficiency co-treated with Cysteine deficiency] results in increased activity of MAPK8 protein (PMID 11709198)
- [Methionine deficiency co-treated with Cysteine deficiency] results in increased activity of MAPK9 protein (PMID 11709198)
- [Folic Acid deficiency co-treated with Methionine deficiency co-treated with Choline deficiency] results in increased expression of MDH1 protein (PMID 19566968)
- [Methionine deficiency co-treated with Choline deficiency] results in decreased expression of MIR10B mRNA alternative form (PMID 22363424)
- [Methionine deficiency co-treated with Choline deficiency] results in decreased expression of MIR134 mRNA (PMID 22363424)
- [Methionine deficiency co-treated with Choline deficiency] results in increased expression of MIR139 mRNA alternative form (PMID 22363424)
- [Methionine deficiency co-treated with Choline deficiency] results in decreased expression of MIR148B mRNA alternative form (PMID 22363424)
- [Methionine deficiency co-treated with Choline deficiency] results in decreased expression of MIR150 mRNA (PMID 22363424)
- [Methionine deficiency co-treated with Choline deficiency] results in increased expression of MIR154 mRNA (PMID 22363424)
- [Methionine deficiency co-treated with Choline deficiency] results in decreased expression of MIR17 mRNA alternative form (PMID 22363424)
- [Methionine deficiency co-treated with Choline deficiency] results in decreased expression of MIR197 mRNA (PMID 22363424)
- [Methionine deficiency co-treated with Choline deficiency] results in decreased expression of MIR384 mRNA alternative form (PMID 22363424)
- [Methionine deficiency co-treated with Choline deficiency] results in decreased expression of MIR410 mRNA (PMID 22363424)
- [Methionine deficiency co-treated with Choline deficiency] results in decreased expression of MIR449C mRNA (PMID 22363424)
- [Methionine deficiency co-treated with Choline deficiency] results in increased expression of MIR503 mRNA alternative form (PMID 22363424)
- [Methionine deficiency co-treated with Choline deficiency] results in decreased expression of MIR542 mRNA alternative form (PMID 22363424)
- [Methionine deficiency co-treated with Choline deficiency] results in decreased expression of MIR706 mRNA (PMID 22363424)
- [Methionine co-treated with Betaine co-treated with Choline co-treated with Folic Acid] inhibits the reaction [Carbon Tetrachloride results in increased expression of MMP9 mRNA] (PMID 39736447)
- [Folic Acid deficiency co-treated with Methionine deficiency co-treated with Choline deficiency] results in increased expression of MSN protein (PMID 19566968)
- [Methionine co-treated with Betaine co-treated with Choline co-treated with Folic Acid] inhibits the reaction [Carbon Tetrachloride results in increased expression of NLRP3 mRNA] (PMID 39736447)
- geraniol inhibits the reaction [[Methionine deficiency co-treated with Choline deficiency] results in increased expression of NOS2 protein] (PMID 26695085)
- [Methionine deficiency co-treated with Choline deficiency] results in increased expression of NOS2 protein (PMID 26695085)
- [Choline deficiency co-treated with Methionine deficiency] results in decreased expression of NR1H2 mRNA (PMID 38663832)
- [Choline deficiency co-treated with Methionine deficiency] results in decreased expression of NR1H3 mRNA (PMID 38663832)
- [Choline deficiency co-treated with Methionine deficiency] results in decreased expression of NR1H4 mRNA (PMID 38663832)
- [Choline deficiency co-treated with Methionine deficiency] results in decreased expression of NR1I2 mRNA (PMID 38663832)
- [Folic Acid deficiency co-treated with Methionine deficiency co-treated with Choline deficiency] results in increased expression of PCBD1 protein (PMID 19566968)
- [Folic Acid deficiency co-treated with Methionine deficiency co-treated with Choline deficiency] results in increased expression of PCMT1 protein (PMID 19566968)
- Methionine inhibits the reaction [PDGFB protein results in increased phosphorylation of PDGFRB protein] (PMID 15158331)
- Methionine inhibits the reaction [Thioacetamide results in increased expression of PDGFRB protein] (PMID 15158331)
- [Folic Acid deficiency co-treated with Methionine deficiency co-treated with Choline deficiency] results in increased expression of PDIA3 protein (PMID 19566968)
- [Methionine deficiency co-treated with Choline deficiency] inhibits the reaction [Folic Acid deficiency results in increased expression of PEBP1 protein] (PMID 19566968)
- geraniol inhibits the reaction [[Methionine deficiency co-treated with Choline deficiency] results in decreased expression of PHB1 protein] (PMID 26695085)
- [Methionine deficiency co-treated with Choline deficiency] results in decreased expression of PHB1 protein (PMID 26695085)
- [Folic Acid deficiency co-treated with Methionine deficiency co-treated with Choline deficiency] results in increased expression of PHPT1 protein (PMID 19566968)
- geraniol inhibits the reaction [[Methionine deficiency co-treated with Choline deficiency] results in decreased expression of PPARA mRNA] (PMID 26695085)
- [Methionine deficiency co-treated with Choline deficiency] results in decreased expression of PPARA mRNA (PMID 26695085)
- [Methionine deficiency co-treated with Choline deficiency] inhibits the reaction [Folic Acid deficiency results in increased expression of PSMA4 protein] (PMID 19566968)
- [Folic Acid deficiency co-treated with Methionine deficiency co-treated with Choline deficiency] results in increased expression of PSMC5 protein (PMID 19566968)
- [Methionine co-treated with Betaine co-treated with Choline co-treated with Folic Acid] inhibits the reaction [Carbon Tetrachloride results in increased expression of RELA protein] (PMID 39736447)
- [Methionine deficiency co-treated with Choline deficiency] inhibits the reaction [Folic Acid deficiency results in increased expression of RNASE4 protein] (PMID 19566968)
- [Choline deficiency co-treated with Methionine deficiency] results in decreased expression of RXRA mRNA (PMID 38663832)
- [Folic Acid deficiency co-treated with Methionine deficiency co-treated with Choline deficiency] results in increased expression of S100A8 protein (PMID 19566968)
- [Choline deficiency co-treated with Methionine deficiency] results in decreased expression of SLC10A1 mRNA (PMID 38663832)
- [Choline deficiency co-treated with Methionine deficiency] results in decreased expression of SLC22A7 mRNA (PMID 38663832)
- [Choline deficiency co-treated with Methionine deficiency] results in decreased expression of SLC51A mRNA (PMID 38663832)
- [Choline deficiency co-treated with Methionine deficiency] results in decreased expression of SLCO1A1 mRNA (PMID 38663832)
- [Methionine deficiency co-treated with Choline deficiency] results in decreased expression of SLCO1A1 mRNA (PMID 24403518)
- [Methionine deficiency co-treated with Choline deficiency] results in decreased expression of SLCO1A1 protein (PMID 24403518)
- [Choline deficiency co-treated with Methionine deficiency] results in decreased expression of SLCO1A4 mRNA (PMID 38663832)
- [Choline deficiency co-treated with Methionine deficiency] results in decreased expression of SLCO1B2 mRNA (PMID 38663832)
- [Methionine deficiency co-treated with Choline deficiency] results in decreased expression of SLCO1B2 mRNA (PMID 24384915, 24403518)
- [Methionine deficiency co-treated with Choline deficiency] results in decreased expression of SLCO1B2 protein (PMID 24403518)
- [Choline deficiency co-treated with Methionine deficiency] results in decreased expression of SLCO2A1 mRNA (PMID 38663832)
